Ortholog: L-aspartate semialdehyde sulfurtransferase ferredoxin
KEGG ortholog K23976

[Reactions catalysed]
Hydrogen sulfide + L-Aspartate 4-semialdehyde + 2 Reduced ferredoxin + 2 H+ <=> L-Homocysteine + H2O + 2 Oxidized ferredoxin (R12505)

[Pathways]
Cysteine and methionine metabolism (map00270)
Metabolic pathways (map01100)

[Genes in model organisms]
Synechocystis sp. PCC 6803: slr2059

[Cross-references]
COG: COG1145

[References]
Allen KD et al. Homocysteine is biosynthesized from aspartate semialdehyde and hydrogen sulfide in methanogenic archaea. Biochemistry 54:3129-32 (2015) PMID:25938369
